# Isothipendyl H1-Antihistamine Blood Vessel Constriction Action Pathway (SMP0175022, PW176709)

Organism: Homo sapiens
Category: Metabolite Pathway / Drug Action

## Description
Isothipendyl is a first-generation H1-antihistamine. H1-antihistamines interfere with the agonist action of histamine at the H1 receptor and are administered to attenuate inflammatory process in order to treat conditions such as allergic rhinitis, allergic conjunctivitis, and urticaria. H1-antihistamines act on H1 receptors in T-cells to inhibit the immune response, in blood vessels to constrict dilated blood vessels, and in smooth muscles of lungs and intestines to relax those muscles. Allergies causes blood vessel dilation which causes swelling (edema) and fluid leakage. Clemastine inhibits the H1 histamine receptor on blood vessel endothelial cells. This normally activates the Gq signalling cascade which activates phospholipase C which catalyzes the production of Inositol 1,4,5-trisphosphate (IP3) and Diacylglycerol (DAG). Because of the inhibition, IP3 doesn't activate the release of calcium from the sarcoplasmic reticulum, and DAG doesn't activate the release of calcium into the cytosol of the endothelial cell. This causes a low concentration of calcium in the cytosol, and it, therefore, cannot bind to calmodulin. Calcium bound calmodulin is required for the activation of the calmodulin-binding domain of nitric oxide synthase. The inhibition of nitric oxide synthesis prevents the activation of myosin light chain phosphatase. This causes an accumulation of myosin light chain-phosphate which causes the muscle to contract and the blood vessel to constrict, decreasing the swelling and fluid leakage from the blood vessels caused by allergens.

## Proteins
Protein kinase C alpha type (PRKCA, P17252); Histamine H1 receptor (HRH1, P35367); Nitric oxide synthase, endothelial (NOS3, P29474); Voltage-dependent P/Q-type calcium channel subunit alpha-1A (CACNA1A, O00555); Voltage-dependent L-type calcium channel subunit beta-1 (CACNB1, Q02641); Voltage-dependent calcium channel subunit alpha-2/delta-2 (CACNA2D2, Q9NY47); Inositol 1,4,5-trisphosphate receptor type 1 (ITPR1, Q14643); Myosin light chain 3 (MYL3, P08590); Calmodulin-1 (CALM1, P0DP23); Myosin light chain kinase, smooth muscle (MYLK, Q15746); Phospholipase; Calmodulin

## Genes in the diagram
GNAQ, PLCB1, PPP1CB

## Compounds and other labels in the diagram
Activation; Calcium; Citrulline; diacylglycerol; FAD; Flavin Mononucleotide; Histamine; Hydrogen Ion; Inhibition; Inositol 1,4,5-trisphosphate; Isothipendyl; L-Arginine; Magnesium; Manganese; NADP; NADPH; Nitric oxide; Oxygen; Phosphatidylinositol 4,5-bisphosphate; Protein; Tetrahydrobiopterin; Water

## References
PMID 22035879, PMID 7913608, PMID 2174351, PMID 26499181, PMID 2890562, PMID 6701456, PMID 6387510, PMID 4074605, PMID 6449094, PMID 29126136, PMID 6385987, PMID 7925473, PMID 12508121, PMID 3417683, PMID 3357795, PMID 2789520, PMID 11118617